Host Factors Influencing the Retrohoming Pathway of Group II Intron RmInt1, Which Has an Intron-Encoded Protein Naturally Devoid of Endonuclease Activity
Host Factors Influencing the Retrohoming Pathway of Group II Intron RmInt1, Which Has an Intron-Encoded Protein Naturally Devoid of Endonuclease Activity. Rafael Nisa-Martínez, et al. PLoS One. 2016;11(9):e0162275. PMC5010178, F2

Two headed arrow indicates the replication fork progression. RmInt1 RNP complexes recognize the target site on single-stranded DNA linked to DNA replication, involving invasion of the DNA strand that serves as a template for lagging strand synthesis. The reverse transcription of the inserted intron RNA could be primed by RNA primers (zigzag dashed lines), synthesized by the primase, or partial polymerization of the Okazaki fragments by DNA polymerase III. As an example, we represented the RmInt1 insertion beside the RNA primer. Intron RNA is shown as a dashed line. Enzymes found in this work are highlighted on grey rectangles, and their putative sites of action [facilitatory (+) and inhibitory (-) roles] are indicated by dotted arrows.
